Possible Homo sapiens genes, matched automatically to the figure's text: TCF7L2, BAD, XIAP

Caption: Mechanistic framework of celecoxib-induced apoptosis. The driving role of ROS was revealed, and the inhibition of multiple key survival pathways, the regulation of apoptosis regulatory proteins, and the activation of independent endoplasmic reticulum stress pathways to mitochondrial dysfunction were demonstrated. The Wnt/β-catenin and UPR/ERS pathways are COX-2-independent pathways. (Promotion, Inhibition)
Paper: Celecoxib in oncology: targeting the COX-2/PGE2 axis to reprogram the tumor immune microenvironment and enhance multimodal therapy. Boyang Kuang, et al. Front Pharmacol. 2025 Nov 26;16(NA). PMC12689966, F2
Pathway figure: Mechanistic framework of celecoxib-induced apoptosis
